L-tryptophan degradation via kynurenine pathway in Anaeromyxobacter sp. (strain K)

Class: Amino-acid degradation

Sub-pathway: L-kynurenine from L-tryptophan
Step 1 of 2: Tryptophan 2,3-dioxygenase, gene kynA (AnaeK_3282), UniProt B4UMQ6, EC 1.13.11.11
  L-tryptophan + O2 = N-formyl-L-kynurenine [RHEA:24536]
  Cofactors: heme
  Function: Heme-dependent dioxygenase that catalyzes the oxidative cleavage of the L-tryptophan (L-Trp) pyrrole ring and converts L-tryptophan to N-formyl-L-kynurenine. Catalyzes the oxidative cleavage of the indole moiety.
  Evidence for the pathway: by sequence model
